3-oxoglutarate synthase
Rhea reaction RHEA:85355

Enzyme classification: EC 2.3.1.333, 3-oxoglutarate synthase
Equation: 2 malonyl-CoA + H2O = 3-oxoglutarate + CO2 + 2 CoA
Left side:
- 2 x malonyl-CoA [malonyl-CoA(5−)]: CHEBI:57384; formula C24H33N7O19P3S, charge -5; SMILES CC(C)(COP(=O)([O-])OP(=O)([O-])OC[C@H]1O[C@@H](n2cnc3c(N)ncnc32)[C@H](O)[C@@H]1OP(=O)([O-])[O-])[C@@H](O)C(=O)NCCC(=O)NCCSC(=O)CC(=O)[O-]
- H2O [water]: CHEBI:15377; formula H2O, charge 0; SMILES O
Right side:
- 3-oxoglutarate [3-oxoglutarate(2−)]: CHEBI:234323; formula C5H4O5, charge -2; SMILES O=C([O-])CC(=O)CC(=O)[O-]
- CO2 [carbon dioxide]: CHEBI:16526; formula CO2, charge 0; SMILES O=C=O
- 2 x CoA [coenzyme A(4−)]: CHEBI:57287; formula C21H32N7O16P3S, charge -4; SMILES CC(C)(COP(=O)([O-])OP(=O)([O-])OC[C@H]1O[C@@H](n2cnc3c(N)ncnc32)[C@H](O)[C@@H]1OP(=O)([O-])[O-])[C@@H](O)C(=O)NCCC(=O)NCCS
Reaction SMILES (left to right): CC(C)(COP(=O)([O-])OP(=O)([O-])OC[C@H]1O[C@@H](N2C=NC3=C2N=CN=C3N)[C@H](O)[C@@H]1OP(=O)([O-])[O-])[C@@H](O)C(=O)NCCC(=O)NCCSC(=O)CC(=O)[O-].CC(C)(COP(=O)([O-])OP(=O)([O-])OC[C@H]1O[C@@H](N2C=NC3=C2N=CN=C3N)[C@H](O)[C@@H]1OP(=O)([O-])[O-])[C@@H](O)C(=O)NCCC(=O)NCCSC(=O)CC(=O)[O-].[H]O[H]>>O=C([O-])CC(=O)CC(=O)[O-].O=C=O.CC(C)(COP(=O)([O-])OP(=O)([O-])OC[C@H]1O[C@@H](N2C=NC3=C2N=CN=C3N)[C@H](O)[C@@H]1OP(=O)([O-])[O-])[C@@H](O)C(=O)NCCC(=O)NCCS.CC(C)(COP(=O)([O-])OP(=O)([O-])OC[C@H]1O[C@@H](N2C=NC3=C2N=CN=C3N)[C@H](O)[C@@H]1OP(=O)([O-])[O-])[C@@H](O)C(=O)NCCC(=O)NCCS
Status: approved, chemically balanced.
Cross-references: MetaCyc RXN-25189; KEGG R13516

Enzymes curated in Swiss-Prot (11 proteins, 8 organisms):
- Anisodus acutangulus: OGAS, 3-oxoglutarate synthase (A0A5J6BTZ3; physiological direction left-to-right; experimental; PMID:31492848, PMID:36008484)
- Atropa belladonna (Belladonna) (Deadly nightshade): OGAS, 3-oxoglutarate synthase (A0A3G4RHW3; physiological direction left-to-right; experimental; PMID:30538251, PMID:31492848)
- Datura stramonium (Jimsonweed) (Common thornapple): OGAS, 3-oxoglutarate synthase (A0A5J6BTX3; physiological direction left-to-right; experimental; PMID:31492848)
- Erythroxylum coca (Coca plant): OGAS1, 3-oxoglutaric acid synthase 1 (A0A9E9KUU8; physiological direction left-to-right; experimental; PMID:36442128); OGAS2, 3-oxoglutaric acid synthase 2 (A0A9E9KUW1; physiological direction left-to-right; experimental; PMID:36442128)
- Erythroxylum novogranatense (Peruvian coca) (Erythroxylum coca var. novogranatense): OGAS2, 3-oxoglutarate synthase 2 (A0AAV8SIN5; physiological direction left-to-right; experimental; PMID:36008484); OGAS1, 3-oxoglutarate synthase 1 (A0AAV8SXN4; physiological direction left-to-right; experimental; PMID:36008484)
- Huperzia serrata (Toothed club-moss) (Lycopodium serratum): OGAS, 3-oxoglutarate synthase (P0DXK5; physiological direction left-to-right; experimental; PMID:33104367)
- Phlegmariurus cryptomerinus (Tropical firmoss) (Huperzia cryptomerina): OGAS, 3-oxoglutarate synthase (P0DXK6; physiological direction left-to-right; experimental; PMID:33104367)
- Phlegmariurus tetrastichus (Tropical firmoss) (Lycopodium tetrastichum): PIKS1, Piperidyl ketide synthase 1 (A0A8F1NN87; physiological direction left-to-right; experimental; PMID:34112718, PMID:37938780); PIKS2, Piperidyl ketide synthase 2 (A0A8F1NN98; physiological direction left-to-right; experimental; PMID:34112718)

Literature: PMID:30538251, PMID:31492848
